MNXR206248: reaction in the MetaNetX namespace

Reaction: 1-Octadeca-Trienoylglycerophosphocholine, Sn1-Lpc (18:3, Delta 9, 12, 15) (MNXM1560705) [side 1] = 1-Octadeca-Trienoylglycerophosphocholine, Sn1-Lpc (18:3, Delta 9, 12, 15) (MNXM1560705) [side 2]
Mass and charge balanced. Transport between compartments.
Compounds:
- 1-Octadeca-Trienoylglycerophosphocholine, Sn1-Lpc (18:3, Delta 9, 12, 15) (MNXM1560705; vmhM:pcholn183_hs), C26H49NO7P, charge 1, SMILES CCC=CCC=CCC=CCCCCCCCC(=O)OCC(O)COP(=O)(O)OCC[N+](C)(C)C

The same reaction in each source database:
- VMH PCHOLN183_HSt1e: 1-Octadeca-Trienoylglycerophosphocholine, Sn1-Lpc (18:3, Delta 9, 12, 15) [extracellular] => 1-Octadeca-Trienoylglycerophosphocholine, Sn1-Lpc (18:3, Delta 9, 12, 15) [cytosol]
